GrowthRate in Komagataella pastoris
Subsystem of Irani2015 - Genome-scale metabolic model of P.pastoris N-glycosylation (BioModels BIOMD0000001096), a genome-scale metabolic model of Komagataella pastoris. It holds 1 reaction.

1. Biomass formation (r1187)
   20.7 ATP_C10H16N5O13P3 + 20.7 H2O_H2O + 1.701 1,3-beta-D-Glucan_(C6H10O5)n + 0.0096 alpha,alpha-Trehalose_C12H22O11 + 0.1689 Glycogen_C24H42O21 + 0.051 AMP_C10H14N5O7P + 0.33208 L-Alanine_C3H7NO2 + 0.2689 L-Glutamate_C5H9NO4 + 0.15382 L-Aspartate_C4H7NO4 + 0.19585 L-Arginine_C6H14N4O2 + 0.15382 L-Asparagine_C4H8N2O3 + 0.2689 L-Glutamine_C5H10N2O3 + 0.040222 L-Ornithine_C5H12N2O2 + 0.13623 L-Proline_C5H9NO2 + 0.22237 L-Lysine_C6H14N2O2 + 0.24035 Glycine_C2H5NO2 + 0.20297 L-Valine_C5H11NO2 + 0.24287 L-Leucine_C6H13NO2 + 0.14544 L-Isoleucine_C6H13NO2 + 0.10532 L-Phenylalanine_C9H11NO2 + 0.074636 L-Tyrosine_C9H11NO3 + 0.22018 L-Serine_C3H7NO3 + 0.046031 L-Tryptophan_C11H12N2O2 + 0.19541 L-Threonine_C4H9NO3 + 0.0057539 L-Cysteine_C3H7NO2S + 0.024879 L-Methionine_C5H11NO2S + 0.051 GMP_C10H14N5O8P + 0.00082 dGMP_C10H14N5O7P + 0.00118 dAMP_C10H14N5O6P + 0.067 UMP_C9H13N2O9P + 0.05 CMP_C9H14N3O8P + 0.00082 dCMP_C9H14N3O7P + 0.00118 dTMP_C10H15N2O8P + 0.20522 (9Z,12Z,15Z)-Octadecatrienoic acid_C18H30O2 + 0.05984 L-Histidine_C6H9N3O2 + 0.16654 Hexadecanoic acid_C16H32O2 + 0.03292 Octadecanoic acid_C18H36O2 + 0.05956 (9Z)-Hexadecenoic acid_C16H30O2 + 0.33054 (9Z)-Octadecenoic acid_C18H34O2 + 0.20522 (9Z,12Z)-Octadecadienoic acid_C18H32O2 + 0.001 1,2-Diacyl-sn-glycerol 3-phosphate_C5H7O8PR2 + 0.001 Phosphatidylserine_C8H12NO10PR2 + 0.002 Cardiolipin_C13H18O17P2R4 + 0.064 Phosphatidylethanolamine_C7H12NO8PR2 + 0.116 Phosphatidylcholine_C10H18NO8PR2 + 0.003 1-Phosphatidyl-D-myo-inositol_C11H17O13PR2 + 0.002 Zymosterol_C27H44O + 0.0388 Ergosterol_C28H44O + 0.0007 Episterol_C28H46O + 0.0007 Fecosterol_C28H46O + 0.0002 Lanosterol_C30H50O + 0.00070255 Host-(GlcNAc)2(Man)9 → 20.7 ADP_C10H15N5O10P2 + 20.7 Orthophosphate_H3O4P + Biomass  (cytosol)